Organism: Homo sapiens
Source: CORUM
Cell line: HeLa cells
Purification: molecular sieving; chromatography technology
Reference: PMID 8692842

Subunits (3):
- CCNH (cyclin H): Cyclin-H
- CDK7 (cyclin dependent kinase 7): Cyclin-dependent kinase 7
- MNAT1 (MNAT1 component of CDK activating kinase): CDK-activating kinase assembly factor MAT1

Complex: CCNH-CDK7-MNAT1 complex
MAT1 is required for stabilization and assembly of the active CAK complex.
Synonyms: Cdk-activating kinase complex; CAK complex
Functions: nucleus; cell cycle; RNA polymerase II CTD heptapeptide repeat kinase activity; kinase activator activity; regulation of DNA-binding transcription factor activity
